Pathway figure: Repairing boundaries along pathways to tuberculosis case detection: a qualitative synthesis of intervention designs
Paper: Repairing boundaries along pathways to tuberculosis case detection: a qualitative synthesis of intervention designs. Susanna S. van Wyk, et al. Health Res Policy Syst. 2022;20:7. PMC8751340, F2

Caption: A systems-based logic model depicting types of services and associated pathways to TB case detection. The model distinguishes six pathways to TB case detection, namely two care-seeking pathways (green and black dashed lines) and four screening pathways (green, blue, orange and grey solid lines). People perceiving themselves to have a health problem and access general health services follow the general care-seeking pathway, where a provider can identify presumptive TB on routine assessment, i.e. history-taking and clinical examination, of an individual patient (green dashed line). People perceiving themselves to have TB symptoms may also follow the specific TB care-seeking pathway to TB diagnostic services, where all people accessing care are evaluated for possible active TB (black dashed line). People invited to TB services regardless of symptoms follow TB screening pathways and may be identified with presumptive TB even if they do not seek care for TB symptoms. Four screening pathways are distinguished: TB screening offered to all people accessing general health services (green solid line), dedicated TB screening services with open invitation to a whole population or TB contacts (blue solid line), TB screening offered to target group members at home, work or school (orange solid line) and TB screening offered to people living with HIV linked to care (grey solid line). A person who screens positive on the TB screening pathway is identified as a presumptive TB case and should receive confirmation of a diagnosis by accessing TB diagnostic services
